# USA300HOU_2062 regulon

Organism: Staphylococcus aureus subsp. aureus USA300_TCH1516
Source: Abasy Atlas

Targets (7):
- Sauraur_010100005307, anti-sigma B factor antagonist
- Sauraur_010100005312, sigma factor B regulator
- USA300HOU_2059, RNA polymerase sigma factor SigB
- USA300HOU_2061, anti-sigma B factor antagonist
- USA300HOU_2062, sigma factor B regulator
- rsbW (USA300HOU_2060), serine-protein kinase RsbW
- Sauraur_010100005292, DNA-directed RNA polymerase sigma subunit FliA
